Pathway: tricarboxylic acid cycle
Organism: Serratia proteamaculans (strain 568)

Class: Carbohydrate metabolism

Sub-pathway: oxaloacetate from (S)-malate (quinone route)
Step 1 of 1: Probable malate:quinone oxidoreductase, gene mqo (Spro_1524), UniProt A8GBY8, EC 1.1.5.4
  (S)-malate + a quinone = a quinol + oxaloacetate [RHEA:46012]
  Cofactors: FAD
  Evidence for the pathway: by sequence model

Sub-pathway: succinate from succinyl-CoA (ligase route)
Step 1 of 1: Succinate--CoA ligase [ADP-forming] subunit beta, gene sucC (Spro_1269), UniProt A8GB83, EC 6.2.1.5
  succinyl-CoA + ADP + phosphate => succinate + ATP + CoA [RHEA:17661]
  succinyl-CoA + GDP + phosphate => GTP + succinate + CoA [RHEA:22120]
  Cofactors: Mg(2+)
  Function: Succinyl-CoA synthetase functions in the citric acid cycle (TCA), coupling the hydrolysis of succinyl-CoA to the synthesis of either ATP or GTP and thus represents the only step of substrate-level phosphorylation in the TCA. The beta subunit provides nucleotide specificity of the enzyme and binds the substrate succinate, while the binding sites for coenzyme A and phosphate are found in the alpha subunit.
  Evidence for the pathway: by sequence model
